Organism: Jannaschia sp. (strain CCS1)

Member: L-rhamnose mutarotase, gene rhaM (Jann_2598), UniProt Q28P47, EC 5.1.3.32
  alpha-L-rhamnose = beta-L-rhamnose [RHEA:25584]
  Location: Cytoplasm
  Evidence for the pathway: by sequence model

Pathway: L-rhamnose metabolism (carbohydrate metabolism) in Jannaschia sp. (strain CCS1).
